Relations of Homo sapiens CHST1 in Comparative Toxicogenomics Database, through Pathway Commons
This database curates links between chemicals and genes. Its gene-to-gene pairs are inferred by rule, often only because both genes are linked to the same chemical, so the cited papers may not show a direct effect.

CHST1 has its expression controlled by TGFB1 [PMID 30165855].
CHST1 is affected by 17beta-estradiol [PMID 30165855]; Arsenic Trioxide [PMID 26705709]; Butylparaben [PMID 17121429]; N-Acetyl-S-(1,2-dichlorovinyl)-cysteine [PMID 16844155]; N-methyl-4-phenylpyridinium [PMID 24810058]; S-(1,2-dichlorovinyl)-L-cysteine [PMID 35811015]; aldehyde [PMID 25014914]; atrazine [PMID 22378314]; benzo[a]pyrene [PMID 27901495]; bisphenol A [PMID 31601247]; butanal [PMID 26079696]; cisplatin [PMID 27392435]; cyclosporin A [PMID 20106945, 27989131]; lipopolysaccharide [PMID 35811015]; methylparaben [PMID 17121429]; paracetamol [PMID 29067470, 30723492]; pentanal [PMID 26079696]; permethrin [PMID 37047231]; propanal [PMID 26079696]; silicon dioxide [PMID 19073995, 25351596]; sodium arsenite [PMID 29301061]; sunitinib [PMID 31533062]; valproic acid [PMID 19101580, 25979313, 29154799].